Curated chemical-gene interactions, Comparative Toxicogenomics Database (part 10 of 21)
Organism: Homo sapiens

- [[sodium arsenite results in increased abundance of Arsenic] co-treated with [manganese chloride results in increased abundance of the compound]] results in increased expression of LPGAT1 mRNA (PMID 39836092)
- [[sodium arsenite results in increased abundance of Arsenic] co-treated with [manganese chloride results in increased abundance of the compound]] results in decreased expression of LPIN2 mRNA (PMID 39836092)
- [manganese chloride results in increased abundance of the compound] which results in decreased expression of LRATD2 mRNA (PMID 39836092)
- [[sodium arsenite results in increased abundance of Arsenic] co-treated with [manganese chloride results in increased abundance of the compound]] results in decreased expression of LRATD2 mRNA (PMID 39836092)
- [[sodium arsenite results in increased abundance of Arsenic] co-treated with [manganese chloride results in increased abundance of the compound]] results in decreased expression of LRCH3 mRNA (PMID 39836092)
- [[sodium arsenite results in increased abundance of Arsenic] co-treated with [manganese chloride results in increased abundance of the compound]] results in increased expression of LRIF1 mRNA (PMID 39836092)
- [manganese chloride results in increased abundance of the compound] which results in increased expression of LRIG1 mRNA (PMID 39836092)
- [[sodium arsenite results in increased abundance of Arsenic] co-treated with [manganese chloride results in increased abundance of the compound]] results in increased expression of LRIG1 mRNA (PMID 39836092)
- [[sodium arsenite results in increased abundance of Arsenic] co-treated with [manganese chloride results in increased abundance of the compound]] results in decreased expression of LRIG3 mRNA (PMID 39836092)
- [manganese chloride results in increased abundance of the compound] which results in decreased expression of LRP1 mRNA (PMID 39836092)
- [[sodium arsenite results in increased abundance of Arsenic] co-treated with [manganese chloride results in increased abundance of the compound]] results in decreased expression of LRP1 mRNA (PMID 39836092)
- [manganese chloride results in increased abundance of the compound] which results in increased expression of LRP11 mRNA (PMID 39836092)
- [[sodium arsenite results in increased abundance of Arsenic] co-treated with [manganese chloride results in increased abundance of the compound]] results in increased expression of LRP12 mRNA (PMID 39836092)
- [manganese chloride results in increased abundance of the compound] which results in increased expression of LRP6 mRNA (PMID 39836092)
- [[sodium arsenite results in increased abundance of Arsenic] co-treated with [manganese chloride results in increased abundance of the compound]] results in decreased expression of LRP6 mRNA (PMID 39836092)
- [[sodium arsenite results in increased abundance of Arsenic] co-treated with [manganese chloride results in increased abundance of the compound]] results in increased expression of LRP8 mRNA (PMID 39836092)
- [[sodium arsenite results in increased abundance of Arsenic] co-treated with [manganese chloride results in increased abundance of the compound]] results in decreased expression of LRRC1 mRNA (PMID 39836092)
- [manganese chloride results in increased abundance of the compound] which results in decreased expression of LRRC14 mRNA (PMID 39836092)
- [[sodium arsenite results in increased abundance of Arsenic] co-treated with [manganese chloride results in increased abundance of the compound]] results in decreased expression of LRRC14 mRNA (PMID 39836092)
- [[sodium arsenite results in increased abundance of Arsenic] co-treated with [manganese chloride results in increased abundance of the compound]] results in decreased expression of LRRC37A3 mRNA (PMID 39836092)
- [[sodium arsenite results in increased abundance of Arsenic] co-treated with [manganese chloride results in increased abundance of the compound]] results in decreased expression of LRRC37A4P mRNA (PMID 39836092)
- [manganese chloride results in increased abundance of the compound] which results in increased expression of LRRC40 mRNA (PMID 39836092)
- [[sodium arsenite results in increased abundance of Arsenic] co-treated with [manganese chloride results in increased abundance of the compound]] results in increased expression of LRRC41 mRNA (PMID 39836092)
- [manganese chloride results in increased abundance of the compound] which results in decreased expression of LRRC42 mRNA (PMID 39836092)
- [[sodium arsenite results in increased abundance of Arsenic] co-treated with [manganese chloride results in increased abundance of the compound]] results in increased expression of LRRC47 mRNA (PMID 39836092)
- [[sodium arsenite results in increased abundance of Arsenic] co-treated with [manganese chloride results in increased abundance of the compound]] results in increased expression of LRRC58 mRNA (PMID 39836092)
- [[sodium arsenite results in increased abundance of Arsenic] co-treated with [manganese chloride results in increased abundance of the compound]] results in increased expression of LRRC8B mRNA (PMID 39836092)
- [manganese chloride results in increased abundance of the compound] which results in increased expression of LRRC8C mRNA (PMID 39836092)
- [[sodium arsenite results in increased abundance of Arsenic] co-treated with [manganese chloride results in increased abundance of the compound]] results in increased expression of LRRC8C mRNA (PMID 39836092)
- [[sodium arsenite results in increased abundance of Arsenic] co-treated with [manganese chloride results in increased abundance of the compound]] results in increased expression of LRRFIP2 mRNA (PMID 39836092)
- Estradiol inhibits the reaction [the compound results in increased expression of LRRK2 mRNA] (PMID 38857675)
- LRRK2 mutant form results in increased susceptibility to the compound (PMID 23628791)
- LRRK2 mutant form results in increased susceptibility to [the compound co-treated with SLC6A3 protein] (PMID 23628791)
- mithramycin A inhibits the reaction [the compound results in increased expression of LRRK2 mRNA] (PMID 38857675)
- [manganese chloride results in increased abundance of the compound] which results in decreased expression of LRTOMT mRNA (PMID 39836092)
- [[sodium arsenite results in increased abundance of Arsenic] co-treated with [manganese chloride results in increased abundance of the compound]] results in decreased expression of LRTOMT mRNA (PMID 39836092)
- [manganese chloride results in increased abundance of the compound] which results in increased expression of LSM1 mRNA (PMID 39836092)
- [[sodium arsenite results in increased abundance of Arsenic] co-treated with [manganese chloride results in increased abundance of the compound]] results in increased expression of LSM1 mRNA (PMID 39836092)
- [manganese chloride results in increased abundance of the compound] which results in increased expression of LSM11 mRNA (PMID 39836092)
- [[sodium arsenite results in increased abundance of Arsenic] co-treated with [manganese chloride results in increased abundance of the compound]] results in increased expression of LSM11 mRNA (PMID 39836092)
- [[sodium arsenite results in increased abundance of Arsenic] co-treated with [manganese chloride results in increased abundance of the compound]] results in decreased expression of LSM4 mRNA (PMID 39836092)
- [manganese chloride results in increased abundance of the compound] which results in increased expression of LSM8 mRNA (PMID 39836092)
- [[sodium arsenite results in increased abundance of Arsenic] co-treated with [manganese chloride results in increased abundance of the compound]] results in increased expression of LSM8 mRNA (PMID 39836092)
- [[sodium arsenite results in increased abundance of Arsenic] co-treated with [manganese chloride results in increased abundance of the compound]] results in decreased expression of LSS mRNA (PMID 39836092)
- [manganese chloride results in increased abundance of the compound] which results in decreased expression of LTA4H mRNA (PMID 39836092)
- [[sodium arsenite results in increased abundance of Arsenic] co-treated with [manganese chloride results in increased abundance of the compound]] results in decreased expression of LTA4H mRNA (PMID 39836092)
- [[sodium arsenite results in increased abundance of Arsenic] co-treated with [manganese chloride results in increased abundance of the compound]] results in decreased expression of LTBP1 mRNA (PMID 39836092)
- [[sodium arsenite results in increased abundance of Arsenic] co-treated with [manganese chloride results in increased abundance of the compound]] results in decreased expression of LTBP3 mRNA (PMID 39836092)
- [manganese chloride results in increased abundance of the compound] which results in increased expression of LTBP4 mRNA (PMID 39836092)
- [[sodium arsenite results in increased abundance of Arsenic] co-treated with [manganese chloride results in increased abundance of the compound]] results in increased expression of LTO1 mRNA (PMID 39836092)
- [manganese chloride results in increased abundance of the compound] which results in increased expression of LTV1 mRNA (PMID 39836092)
- [[sodium arsenite results in increased abundance of Arsenic] co-treated with [manganese chloride results in increased abundance of the compound]] results in increased expression of LTV1 mRNA (PMID 39836092)
- [[sodium arsenite results in increased abundance of Arsenic] co-treated with [manganese chloride results in increased abundance of the compound]] results in decreased expression of LUM mRNA (PMID 39836092)
- [[sodium arsenite results in increased abundance of Arsenic] co-treated with [manganese chloride results in increased abundance of the compound]] results in decreased expression of LURAP1 mRNA (PMID 39836092)
- [[sodium arsenite results in increased abundance of Arsenic] co-treated with [manganese chloride results in increased abundance of the compound]] results in increased expression of LY6E mRNA (PMID 39836092)
- [[sodium arsenite results in increased abundance of Arsenic] co-treated with [manganese chloride results in increased abundance of the compound]] results in increased expression of LYAR mRNA (PMID 39836092)
- [[sodium arsenite results in increased abundance of Arsenic] co-treated with [manganese chloride results in increased abundance of the compound]] results in increased expression of LYN mRNA (PMID 39836092)
- [[sodium arsenite results in increased abundance of Arsenic] co-treated with [manganese chloride results in increased abundance of the compound]] results in decreased expression of LYPD1 mRNA (PMID 39836092)
- [manganese chloride results in increased abundance of the compound] which results in decreased expression of LYPD6B mRNA (PMID 39836092)
- [[sodium arsenite results in increased abundance of Arsenic] co-treated with [manganese chloride results in increased abundance of the compound]] results in decreased expression of LYPD6B mRNA (PMID 39836092)
- [manganese chloride results in increased abundance of the compound] which results in increased expression of LYPLA1 mRNA (PMID 39836092)
- [manganese chloride results in increased abundance of the compound] which results in increased expression of LYPLAL1 mRNA (PMID 39836092)
- [[sodium arsenite results in increased abundance of Arsenic] co-treated with [manganese chloride results in increased abundance of the compound]] results in increased expression of LYRM7 mRNA (PMID 39836092)
- [manganese chloride results in increased abundance of the compound] which results in decreased expression of LYST mRNA (PMID 39836092)
- [[sodium arsenite results in increased abundance of Arsenic] co-treated with [manganese chloride results in increased abundance of the compound]] results in decreased expression of LYST mRNA (PMID 39836092)
- [manganese chloride results in increased abundance of the compound] which results in increased expression of MACIR mRNA (PMID 39836092)
- [[sodium arsenite results in increased abundance of Arsenic] co-treated with [manganese chloride results in increased abundance of the compound]] results in increased expression of MACIR mRNA (PMID 39836092)
- [manganese chloride results in increased abundance of the compound] which results in decreased expression of MACROD1 mRNA (PMID 39836092)
- [[sodium arsenite results in increased abundance of Arsenic] co-treated with [manganese chloride results in increased abundance of the compound]] results in decreased expression of MACROD1 mRNA (PMID 39836092)
- [manganese chloride results in increased abundance of the compound] which results in decreased expression of MAGEA2 mRNA (PMID 39836092)
- [[sodium arsenite results in increased abundance of Arsenic] co-treated with [manganese chloride results in increased abundance of the compound]] results in decreased expression of MAGED1 mRNA (PMID 39836092)
- [manganese chloride results in increased abundance of the compound] which results in decreased expression of MAGI1 mRNA (PMID 39836092)
- [[sodium arsenite results in increased abundance of Arsenic] co-treated with [manganese chloride results in increased abundance of the compound]] results in increased expression of MAGOH mRNA (PMID 39836092)
- [[sodium arsenite results in increased abundance of Arsenic] co-treated with [manganese chloride results in increased abundance of the compound]] results in increased expression of MAK16 mRNA (PMID 39836092)
- [[sodium arsenite results in increased abundance of Arsenic] co-treated with [manganese chloride results in increased abundance of the compound]] results in increased expression of MALT1 mRNA (PMID 39836092)
- [[sodium arsenite results in increased abundance of Arsenic] co-treated with [manganese chloride results in increased abundance of the compound]] results in decreased expression of MAML2 mRNA (PMID 39836092)
- [[sodium arsenite results in increased abundance of Arsenic] co-treated with [manganese chloride results in increased abundance of the compound]] results in decreased expression of MAN2B2 mRNA (PMID 39836092)
- [manganese chloride results in increased abundance of the compound] which results in decreased expression of MAN2C1 mRNA (PMID 39836092)
- [[sodium arsenite results in increased abundance of Arsenic] co-treated with [manganese chloride results in increased abundance of the compound]] results in increased expression of MANEAL mRNA (PMID 39836092)
- [[sodium arsenite results in increased abundance of Arsenic] co-treated with [manganese chloride results in increased abundance of the compound]] results in decreased expression of MANF mRNA (PMID 39836092)
- [manganese chloride results in increased abundance of the compound] which results in increased expression of MAP1S mRNA (PMID 39836092)
- [[sodium arsenite results in increased abundance of Arsenic] co-treated with [manganese chloride results in increased abundance of the compound]] results in increased expression of MAP2K1 mRNA (PMID 39836092)
- [manganese chloride results in increased abundance of the compound] which results in decreased expression of MAP2K5 mRNA (PMID 39836092)
- [[sodium arsenite results in increased abundance of Arsenic] co-treated with [manganese chloride results in increased abundance of the compound]] results in decreased expression of MAP2K6 mRNA (PMID 39836092)
- [[sodium arsenite results in increased abundance of Arsenic] co-treated with [manganese chloride results in increased abundance of the compound]] results in increased expression of MAP3K14 mRNA (PMID 39836092)
- [manganese chloride results in increased abundance of the compound] which results in decreased expression of MAP3K3 mRNA (PMID 39836092)
- [[sodium arsenite results in increased abundance of Arsenic] co-treated with [manganese chloride results in increased abundance of the compound]] results in increased expression of MAP3K7CL mRNA (PMID 39836092)
- [manganese chloride results in increased abundance of the compound] which results in increased expression of MAPDA mRNA (PMID 39836092)
- the compound inhibits the reaction [Cadmium results in increased phosphorylation of MAPK1 protein] (PMID 17055454)
- NTF3 protein inhibits the reaction [[manganese chloride results in increased abundance of the compound] which results in decreased phosphorylation of MAPK1 protein] (PMID 31676349)
- the compound inhibits the reaction [Cadmium results in increased phosphorylation of MAPK3 protein] (PMID 17055454)
- NTF3 protein inhibits the reaction [[manganese chloride results in increased abundance of the compound] which results in decreased phosphorylation of MAPK3 protein] (PMID 31676349)
- [[sodium arsenite results in increased abundance of Arsenic] co-treated with [manganese chloride results in increased abundance of the compound]] results in increased expression of MAPK6 mRNA (PMID 39836092)
- the compound promotes the reaction [Tetradecanoylphorbol Acetate results in increased phosphorylation of MAPK9 protein] (PMID 22561169)
- [manganese chloride results in increased abundance of the compound] which results in decreased expression of MAPKBP1 mRNA (PMID 39836092)
- [[sodium arsenite results in increased abundance of Arsenic] co-treated with [manganese chloride results in increased abundance of the compound]] results in decreased expression of MAPKBP1 mRNA (PMID 39836092)
- [[sodium arsenite results in increased abundance of Arsenic] co-treated with [manganese chloride results in increased abundance of the compound]] results in increased expression of MAPRE3 mRNA (PMID 39836092)
- [manganese chloride results in increased abundance of the compound] which results in increased expression of MARVELD3 mRNA (PMID 39836092)
- [[sodium arsenite results in increased abundance of Arsenic] co-treated with [manganese chloride results in increased abundance of the compound]] results in decreased expression of MAST2 mRNA (PMID 39836092)
- [manganese chloride results in increased abundance of the compound] which results in increased expression of MAT2B mRNA (PMID 39836092)
- [[sodium arsenite results in increased abundance of Arsenic] co-treated with [manganese chloride results in increased abundance of the compound]] results in decreased expression of MATN2 mRNA (PMID 39836092)
- [[sodium arsenite results in increased abundance of Arsenic] co-treated with [manganese chloride results in increased abundance of the compound]] results in decreased expression of MATN3 mRNA (PMID 39836092)
- [[sodium arsenite results in increased abundance of Arsenic] co-treated with [manganese chloride results in increased abundance of the compound]] results in increased expression of MAU2 mRNA (PMID 39836092)
- [[sodium arsenite results in increased abundance of Arsenic] co-treated with [manganese chloride results in increased abundance of the compound]] results in increased expression of MAX mRNA (PMID 39836092)
- [manganese chloride results in increased abundance of the compound] which results in increased expression of MBD6 mRNA (PMID 39836092)
- [[sodium arsenite results in increased abundance of Arsenic] co-treated with [manganese chloride results in increased abundance of the compound]] results in increased expression of MBIP mRNA (PMID 39836092)
- [[sodium arsenite results in increased abundance of Arsenic] co-treated with [manganese chloride results in increased abundance of the compound]] results in decreased expression of MBNL2 mRNA (PMID 39836092)
- [[sodium arsenite results in increased abundance of Arsenic] co-treated with [manganese chloride results in increased abundance of the compound]] results in decreased expression of MBOAT1 mRNA (PMID 39836092)
- [manganese chloride results in increased abundance of the compound] which results in increased expression of MCCC1 mRNA (PMID 39836092)
- [[sodium arsenite results in increased abundance of Arsenic] co-treated with [manganese chloride results in increased abundance of the compound]] results in increased expression of MCCC2 mRNA (PMID 39836092)
- [[sodium arsenite results in increased abundance of Arsenic] co-treated with [manganese chloride results in increased abundance of the compound]] results in increased expression of MCFD2 mRNA (PMID 39836092)
- [manganese chloride results in increased abundance of the compound] which results in decreased expression of MCM3 mRNA (PMID 39836092)
- [manganese chloride results in increased abundance of the compound] which results in decreased expression of MCM6 mRNA (PMID 39836092)
- [[sodium arsenite results in increased abundance of Arsenic] co-treated with [manganese chloride results in increased abundance of the compound]] results in decreased expression of MCM7 mRNA (PMID 39836092)
- [manganese chloride results in increased abundance of the compound] which results in increased expression of MCU mRNA (PMID 39836092)
- [manganese chloride results in increased abundance of the compound] which results in increased expression of MCUR1 mRNA (PMID 39836092)
- [[sodium arsenite results in increased abundance of Arsenic] co-treated with [manganese chloride results in increased abundance of the compound]] results in increased expression of MCUR1 mRNA (PMID 39836092)
- [[sodium arsenite results in increased abundance of Arsenic] co-treated with [manganese chloride results in increased abundance of the compound]] results in decreased expression of MDM1 mRNA (PMID 39836092)
- [manganese chloride results in increased abundance of the compound] which results in decreased expression of MDN1 mRNA (PMID 39836092)
- [manganese chloride results in increased abundance of the compound] which results in increased expression of ME1 mRNA (PMID 39836092)
- [[sodium arsenite results in increased abundance of Arsenic] co-treated with [manganese chloride results in increased abundance of the compound]] results in increased expression of ME1 mRNA (PMID 39836092)
- [manganese chloride results in increased abundance of the compound] which results in increased expression of MEA1 mRNA (PMID 39836092)
- [manganese chloride results in increased abundance of the compound] which results in decreased expression of MED12 mRNA (PMID 39836092)
- [[sodium arsenite results in increased abundance of Arsenic] co-treated with [manganese chloride results in increased abundance of the compound]] results in decreased expression of MED12 mRNA (PMID 39836092)
- [[sodium arsenite results in increased abundance of Arsenic] co-treated with [manganese chloride results in increased abundance of the compound]] results in decreased expression of MED12L mRNA (PMID 39836092)
- [manganese chloride results in increased abundance of the compound] which results in decreased expression of MED13L mRNA (PMID 39836092)
- [[sodium arsenite results in increased abundance of Arsenic] co-treated with [manganese chloride results in increased abundance of the compound]] results in decreased expression of MED13L mRNA (PMID 39836092)
- [[sodium arsenite results in increased abundance of Arsenic] co-treated with [manganese chloride results in increased abundance of the compound]] results in decreased expression of MED16 mRNA (PMID 39836092)
- [manganese chloride results in increased abundance of the compound] which results in decreased expression of MED8 mRNA (PMID 39836092)
- [manganese chloride results in increased abundance of the compound] which results in increased expression of MED9 mRNA (PMID 39836092)
- [manganese chloride results in increased abundance of the compound] which results in increased expression of MEF2D mRNA (PMID 39836092)
- [[sodium arsenite results in increased abundance of Arsenic] co-treated with [manganese chloride results in increased abundance of the compound]] results in increased expression of MEF2D mRNA (PMID 39836092)
- [[sodium arsenite results in increased abundance of Arsenic] co-treated with [manganese chloride results in increased abundance of the compound]] results in decreased expression of MEIS1 mRNA (PMID 39836092)
- [[sodium arsenite results in increased abundance of Arsenic] co-treated with [manganese chloride results in increased abundance of the compound]] results in decreased expression of MEST mRNA (PMID 39836092)
- [[sodium arsenite results in increased abundance of Arsenic] co-treated with [manganese chloride results in increased abundance of the compound]] results in decreased expression of MET mRNA (PMID 39836092)
- [manganese chloride results in increased abundance of the compound] which results in decreased expression of METAP1D mRNA (PMID 39836092)
- [[sodium arsenite results in increased abundance of Arsenic] co-treated with [manganese chloride results in increased abundance of the compound]] results in decreased expression of METTL15 mRNA (PMID 39836092)
- [[sodium arsenite results in increased abundance of Arsenic] co-treated with [manganese chloride results in increased abundance of the compound]] results in decreased expression of METTL23 mRNA (PMID 39836092)
- [[sodium arsenite results in increased abundance of Arsenic] co-treated with [manganese chloride results in increased abundance of the compound]] results in increased expression of METTL5 mRNA (PMID 39836092)
- [manganese chloride results in increased abundance of the compound] which results in increased expression of MEX3B mRNA (PMID 39836092)
- [[sodium arsenite results in increased abundance of Arsenic] co-treated with [manganese chloride results in increased abundance of the compound]] results in increased expression of MFAP3 mRNA (PMID 39836092)
- [manganese chloride results in increased abundance of the compound] which results in increased expression of MFAP5 mRNA (PMID 39836092)
- [[sodium arsenite results in increased abundance of Arsenic] co-treated with [manganese chloride results in increased abundance of the compound]] results in decreased expression of MFGE8 mRNA (PMID 39836092)
- [[sodium arsenite results in increased abundance of Arsenic] co-treated with [manganese chloride results in increased abundance of the compound]] results in decreased expression of MFHAS1 mRNA (PMID 39836092)
- [[sodium arsenite results in increased abundance of Arsenic] co-treated with [manganese chloride results in increased abundance of the compound]] results in decreased expression of MFSD11 mRNA (PMID 39836092)
- [[sodium arsenite results in increased abundance of Arsenic] co-treated with [manganese chloride results in increased abundance of the compound]] results in increased expression of MFSD2A mRNA (PMID 39836092)
- [[sodium arsenite results in increased abundance of Arsenic] co-treated with [manganese chloride results in increased abundance of the compound]] results in decreased expression of MFSD6 mRNA (PMID 39836092)
- [[sodium arsenite results in increased abundance of Arsenic] co-treated with [manganese chloride results in increased abundance of the compound]] results in decreased expression of MGARP mRNA (PMID 39836092)
- [manganese chloride results in increased abundance of the compound] which results in decreased expression of MGAT1 mRNA (PMID 39836092)
- [manganese chloride results in increased abundance of the compound] which results in increased expression of MGLL mRNA (PMID 39836092)
- [manganese chloride results in increased abundance of the compound] which results in decreased expression of MIB1 mRNA (PMID 39836092)
- [[sodium arsenite results in increased abundance of Arsenic] co-treated with [manganese chloride results in increased abundance of the compound]] results in decreased expression of MIB1 mRNA (PMID 39836092)
- [[sodium arsenite results in increased abundance of Arsenic] co-treated with [manganese chloride results in increased abundance of the compound]] results in decreased expression of MICAL1 mRNA (PMID 39836092)
- [[sodium arsenite results in increased abundance of Arsenic] co-treated with [manganese chloride results in increased abundance of the compound]] results in decreased expression of MICAL3 mRNA (PMID 39836092)
- [manganese chloride results in increased abundance of the compound] which results in increased expression of MICU2 mRNA (PMID 39836092)
- [[sodium arsenite results in increased abundance of Arsenic] co-treated with [manganese chloride results in increased abundance of the compound]] results in decreased expression of MID1 mRNA (PMID 39836092)
- [[sodium arsenite results in increased abundance of Arsenic] co-treated with [manganese chloride results in increased abundance of the compound]] results in decreased expression of MINK1 mRNA (PMID 39836092)
- [manganese chloride results in increased abundance of the compound] which results in decreased expression of MIR143 mRNA (PMID 38503349)
- [manganese chloride results in increased abundance of the compound] which results in increased expression of MIR143 mRNA (PMID 38503349)
- [manganese chloride results in increased abundance of the compound] which results in decreased expression of MIR150 mRNA (PMID 38503349)
- [manganese chloride results in increased abundance of the compound] which results in increased expression of MIR150 mRNA (PMID 38503349)
- [manganese chloride results in increased abundance of the compound] which results in decreased expression of MIR221 mRNA (PMID 38503349)
- [manganese chloride results in increased abundance of the compound] which results in decreased expression of MIR31 mRNA (PMID 38503349)
- [manganese chloride results in increased abundance of the compound] which results in increased expression of MIR4732 mRNA (PMID 38503349)
- [manganese chloride results in increased abundance of the compound] which results in decreased expression of MIR548E mRNA (PMID 38503349)
- [manganese chloride results in increased abundance of the compound] which results in decreased expression of MIR99A mRNA (PMID 38503349)
- [manganese chloride results in increased abundance of the compound] which results in increased expression of MITD1 mRNA (PMID 39836092)

Compound: Manganese (MeSH D008345)
